Pathway figure: S4 controls FGF2-mediated signaling through RhoG-dependent macropinocytosis of the FGFR1-S4-FGF2 signaling complex
Paper: Syndecan 4 Regulates FGFR1 Signaling in Endothelial Cells by Directing Macropinocytosis. Arye Elfenbein, et al. Sci Signal. ;5(223):10.1126/scisignal.2002495. PMC3827948, F6
Candidate Homo sapiens genes, from OCR of the figure and alias matching: FGF2, FGFR1, RHOG
Candidate Mus musculus genes, from OCR of the figure and alias matching: Fgf2, Fgfr1, Rhog

Caption: S4 controls FGF2-mediated signaling through RhoG-dependent macropinocytosis of the FGFR1-S4-FGF2 signaling complex. (A) Before FGFR1 and S4 are activated by FGF2, RhoG is kept inactive by S4 (in complex with synectin and RhoGDI1), and Rab5 activity and phosphorylation of ERK1/2 are low at baseline. (B) Upon ligand binding, FGFR1 and S4 form a signaling complex, and independent signaling pathways are initiated by each co-receptor: Tyrosine kinase phosphorylation of FGFR1 activates several parallel signaling networks, and S4 releases inactive RhoG to become activated by GEFs such as SGEF. This induces membrane ruffling and subsequent macropinocytosis of the entire receptor complex. In the absence of functional Rab5, nascent vesicles cannot mature and become fully functional signaling endosomes, which leads to inadequate activation of the MAPK pathway (as indicated by diminished phosphorylation of ERK1/2). (C) Physiological signaling (designated by a double-border) is restored as functional Rab5 localizes to nascent macropinosomes containing FGFR1-S4-FGF2 and becomes activated, facilitating vesicle maturation. This permits effective activation of the MAPK pathway (as indicated by ERK1/2 phosphorylation). (D) In the absence of S4 or S4’s cytoplasmic PDZ domain, RhoG activity is high at baseline, causing increased membrane ruffling and macropinocytosis. Enhanced macropinocytosis leads to increased co-receptor internalization. Rab5 promotes vesicular maturation, leading to potentiated ERK1/2 activity with slower deactivation kinetics upon FGF2 stimulation. Green and black denote activation, and purple denotes the process of vesicular maturation into early/signaling endosomes.
